Regulon: Zur regulon
Organism: Azotobacter vinelandii AvOP
Source: RegPrecise 3
Regulator type: Transcription factor
Regulation mode: repressor
Size: 12 genes in 7 operons
Method: comparative genomics reconstruction; positions are relative to the first gene's start codon
Biological process: Zinc homeostasis
Effector: Zinc ion, (Zn2+)
Regulator family: FUR
Regulator locus tag: Avin_00840
Regulog: Zur - Pseudomonadaceae

Regulated operons:
- PA5537. Site: AAAATGTTATATAGTTTCATCCT at -44 (score 4.8). Genes: PA5537 (Avin_29230): hypothetical protein.
- folE2-can. Site: CTTTTGTTATGTTATAACACATA at -118 (score 5.3). Genes: folE2 (Avin_29210): GTP cyclohydrolase I (EC 3.5.4.16) type 2; can (Avin_29200): Carbonic anhydrase (EC 4.2.1.1).
- dksA2-yciC-PF08856. Site: AAAATGTTATGTTATAACTATAA at -119 (score 5.2). Genes: dksA2 (Avin_22970): C4-type zinc finger protein, DksA/TraR family; yciC (Avin_22980): Putative metal chaperone, GTPase of COG0523 family; PF08856 (Avin_22990): hypothetical protein.
- zbp. Site: AACTCGTTATAACGTAACAAAAC at -40 (score 5.8). Genes: zbp (Avin_06650): Predicted zinc-binding protein.
- amiA. Site: TATGTGTTATAACATAACAAAAG at -68 (score 5). Genes: amiA (Avin_29220): N-acetylmuramoyl-L-alanine amidase (EC 3.5.1.28).
- zur-znuC-znuB. Site: AAAGTGTAATAGAATAACGTCTC at -41 (score 4.5). Genes: zur (Avin_00840): Zinc uptake regulation protein ZUR; znuC (Avin_00850): Zinc ABC transporter, ATP-binding protein ZnuC; znuB (Avin_00860): Zinc ABC transporter, inner membrane permease protein ZnuB.
- znuA. Site: GAGACGTTATTCTATTACACTTT at -44 (score 4.6). Genes: znuA (Avin_00830): Zinc ABC transporter, periplasmic-binding protein ZnuA.
